# RNA polymerase II (RNAPII)

Organism: Homo sapiens

## Subunits
RNA polymerase II subunit A C-terminal domain phosphatase (CTDP1, UniProt Q9Y5B0), EC 3.1.3.16. Processively dephosphorylates 'Ser-2' and 'Ser-5' of the heptad repeats YSPTSPS in the C-terminal domain of the largest RNA polymerase II subunit. This promotes the activity of RNA polymerase II. Plays a role in the exit from mitosis by dephosphorylating crucial mitotic substrates (USP44, CDC20 and WEE1) that are required for M-phase-promoting factor (MPF)/CDK1 inactivation.
Transcription initiation factor IIB (GTF2B, UniProt Q00403). General factor that plays a major role in the activation of eukaryotic genes transcribed by RNA polymerase II.
General transcription factor IIF subunit 1 (GTF2F1, UniProt P35269). TFIIF is a general transcription initiation factor that binds to RNA polymerase II and helps to recruit it to the initiation complex in collaboration with TFIIB. It promotes transcription elongation.
General transcription factor IIF subunit 2 (GTF2F2, UniProt P13984), EC 3.6.4.12. TFIIF is a general transcription initiation factor that binds to RNA polymerase II and helps to recruit it to the initiation complex in collaboration with TFIIB. It promotes transcription elongation. This subunit shows ATP-dependent DNA-helicase activity.
DNA-directed RNA polymerase II subunit RPB1 (POLR2A, UniProt P24928), EC 2.7.7.6; 2.7.7.48. DNA-dependent RNA polymerase catalyzes the transcription of DNA into RNA using the four ribonucleoside triphosphates as substrates. Largest and catalytic component of RNA polymerase II which synthesizes mRNA precursors and many functional non-coding RNAs. Forms the polymerase active center together with the second largest subunit. Pol II is the central component of the basal RNA polymerase II transcription machinery. It is composed of mobile elements that move relative to each other. RPB1 is part of the core element with the central large cleft, the clamp element that moves to open and close the cleft and the jaws that are thought to grab the incoming DNA template. At the start of transcription, a single stranded DNA template strand of the promoter is positioned within the central active site cleft of Pol II. A bridging helix emanates from RPB1 and crosses the cleft near the catalytic site and is thought to promote translocation of Pol II by acting as a ratchet that moves the RNA-DNA hybrid through the active site by switching from straight to bent conformations at each step of nucleotide addition. During transcription elongation, Pol II moves on the template as the transcript elongates. Elongation is influenced by the phosphorylation status of the C-terminal domain (CTD) of Pol II largest subunit (RPB1), which serves as a platform for assembly of factors that regulate transcription initiation, elongation, termination and mRNA processing. Acts as a RNA-dependent RNA polymerase when associated with small delta antigen of Hepatitis delta virus, acting both as a replicate and transcriptase for the viral RNA circular genome.
DNA-directed RNA polymerase II subunit RPB2 (POLR2B, UniProt P30876), EC 2.7.7.6. DNA-dependent RNA polymerase catalyzes the transcription of DNA into RNA using the four ribonucleoside triphosphates as substrates. Second largest component of RNA polymerase II which synthesizes mRNA precursors and many functional non-coding RNAs. Proposed to contribute to the polymerase catalytic activity and forms the polymerase active center together with the largest subunit. Pol II is the central component of the basal RNA polymerase II transcription machinery. It is composed of mobile elements that move relative to each other. RPB2 is part of the core element with the central large cleft, the clamp element that moves to open and close the cleft and the jaws that are thought to grab the incoming DNA template (By similarity).
DNA-directed RNA polymerase II subunit RPB3 (POLR2C, UniProt P19387). DNA-dependent RNA polymerase catalyzes the transcription of DNA into RNA using the four ribonucleoside triphosphates as substrates. Component of RNA polymerase II which synthesizes mRNA precursors and many functional non-coding RNAs. Pol II is the central component of the basal RNA polymerase II transcription machinery. It is composed of mobile elements that move relative to each other. RPB3 is part of the core element with the central large cleft and the clamp element that moves to open and close the cleft (By similarity).
DNA-directed RNA polymerase II subunit RPB4 (POLR2D, UniProt O15514). DNA-dependent RNA polymerase catalyzes the transcription of DNA into RNA using the four ribonucleoside triphosphates as substrates. Component of RNA polymerase II which synthesizes mRNA precursors and many functional non-coding RNAs. Pol II is the central component of the basal RNA polymerase II transcription machinery. It is composed of mobile elements that move relative to each other. RPB4 is part of a subcomplex with RPB7 that binds to a pocket formed by RPB1, RPB2 and RPB6 at the base of the clamp element. The RBP4-RPB7 subcomplex seems to lock the clamp via RPB7 in the closed conformation thus preventing double stranded DNA to enter the active site cleft. The RPB4-RPB7 subcomplex binds single-stranded DNA and RNA (By similarity).
DNA-directed RNA polymerases I, II, and III subunit RPABC1 (POLR2E, UniProt P19388). DNA-dependent RNA polymerase catalyzes the transcription of DNA into RNA using the four ribonucleoside triphosphates as substrates. Common component of RNA polymerases I, II and III which synthesize ribosomal RNA precursors, mRNA precursors and many functional non-coding RNAs, and small RNAs, such as 5S rRNA and tRNAs, respectively. Pol II is the central component of the basal RNA polymerase II transcription machinery. Pols are composed of mobile elements that move relative to each other. In Pol II, POLR2E/RPB5 is part of the lower jaw surrounding the central large cleft and thought to grab the incoming DNA template. Seems to be the major component in this process (By similarity).
DNA-directed RNA polymerases I, II, and III subunit RPABC2 (POLR2F, UniProt P61218). DNA-dependent RNA polymerase catalyzes the transcription of DNA into RNA using the four ribonucleoside triphosphates as substrates. Common component of RNA polymerases I, II, and III which synthesize ribosomal RNA precursors, mRNA precursors and many functional non-coding RNAs, and small RNAs, such as 5S rRNA and tRNAs, respectively. Pol II is the central component of the basal RNA polymerase II transcription machinery. Pols are composed of mobile elements that move relative to each other. In Pol II, POLR2F/RPB6 is part of the clamp element and togther with parts of RPB1 and RPB2 forms a pocket to which the RPB4-RPB7 subcomplex binds (By similarity).
DNA-directed RNA polymerase II subunit RPB7 (POLR2G, UniProt P62487). DNA-dependent RNA polymerase catalyzes the transcription of DNA into RNA using the four ribonucleoside triphosphates as substrates. Component of RNA polymerase II which synthesizes mRNA precursors and many functional non-coding RNAs. Pol II is the central component of the basal RNA polymerase II transcription machinery. It is composed of mobile elements that move relative to each other. RPB7 is part of a subcomplex with RPB4 that binds to a pocket formed by RPB1, RPB2 and RPB6 at the base of the clamp element. The RBP4-RPB7 subcomplex seems to lock the clamp via RPB7 in the closed conformation thus preventing double stranded DNA to enter the active site cleft. The RPB4-RPB7 subcomplex binds single-stranded DNA and RNA (By similarity). Binds RNA.
DNA-directed RNA polymerases I, II, and III subunit RPABC3 (POLR2H, UniProt P52434). DNA-dependent RNA polymerase catalyzes the transcription of DNA into RNA using the four ribonucleoside triphosphates as substrates. Common component of RNA polymerases I, II and III which synthesize ribosomal RNA precursors, mRNA precursors and many functional non-coding RNAs, and small RNAs, such as 5S rRNA and tRNAs, respectively.
DNA-directed RNA polymerase II subunit RPB9 (POLR2I, UniProt P36954). DNA-dependent RNA polymerase catalyzes the transcription of DNA into RNA using the four ribonucleoside triphosphates as substrates. Component of RNA polymerase II which synthesizes mRNA precursors and many functional non-coding RNAs. Pol II is the central component of the basal RNA polymerase II transcription machinery. It is composed of mobile elements that move relative to each other. RPB9 is part of the upper jaw surrounding the central large cleft and thought to grab the incoming DNA template (By similarity).
DNA-directed RNA polymerase II subunit RPB11-a (POLR2J, UniProt P52435). DNA-dependent RNA polymerase catalyzes the transcription of DNA into RNA using the four ribonucleoside triphosphates as substrates. Component of RNA polymerase II which synthesizes mRNA precursors and many functional non-coding RNAs. Pol II is the central component of the basal RNA polymerase II transcription machinery. It is composed of mobile elements that move relative to each other. RPB11 is part of the core element with the central large cleft (By similarity).
DNA-directed RNA polymerases I, II, and III subunit RPABC4 (POLR2K, UniProt P53803). DNA-dependent RNA polymerase catalyzes the transcription of DNA into RNA using the four ribonucleoside triphosphates as substrates. Common component of RNA polymerases I, II and III which synthesize ribosomal RNA precursors, mRNA precursors and many functional non-coding RNAs, and a small RNAs, such as 5S rRNA and tRNAs, respectively.
DNA-directed RNA polymerases I, II, and III subunit RPABC5 (POLR2L, UniProt P62875). DNA-dependent RNA polymerase catalyzes the transcription of DNA into RNA using the four ribonucleoside triphosphates as substrates. Common component of RNA polymerases I, II and III which synthesize ribosomal RNA precursors, mRNA precursors and many functional non-coding RNAs, and a small RNAs, such as 5S rRNA and tRNAs, respectively. Pol II is the central component of the basal RNA polymerase II transcription machinery. Pols are composed of mobile elements that move relative to each other. In Pol II, POLR2L/RBP10 is part of the core element with the central large cleft (By similarity).
RNA polymerase II-associated protein 1 (RPAP1, UniProt Q9BWH6). Forms an interface between the RNA polymerase II enzyme and chaperone/scaffolding protein, suggesting that it is required to connect RNA polymerase II to regulators of protein complex formation. Required for interaction of the RNA polymerase II complex with acetylated histone H3.